PIGU (Homo sapiens): relations recorded in Recon X
The pairs below are inferred automatically from reactions and complexes. Any citations are for those, not for the pair itself.

PIGU catalyses a step that follows the step catalysed by PIGF [PMID 8463218, 9356492, 9468317, 10727241, 10781593, 11483512 and 3 more]; PIGG [PMID 9356492, 9468317, 10727241, 11483512, 12802054, 15208306 and 1 more]; PIGO [PMID 8463218, 9356492, 9468317, 10727241, 10781593, 11483512 and 3 more]; PIGZ [PMID 9356492, 9468317, 10727241, 11483512, 12802054, 15208306].
PIGU catalyses a step that precedes the step catalysed by PGAP1 [PMID 9356492, 9468317, 10727241, 11483512, 12802054, 14734546 and 1 more].
PIGU is in a complex with GPAA1 [PMID 12802054, 14660601, 14681455, 32156170]; PIGK [PMID 12802054, 14660601, 14681455, 32156170]; PIGS [PMID 12802054, 14660601, 14681455, 32156170]; PIGT [PMID 12802054, 14660601, 14681455, 32156170].